A KEGG ortholog group

Functional classification:
KEGG Orthology (KO) > Not Included in Pathway or Brite > Poorly characterized > Function unknown

Name of this ortholog: uncharacterized protein
KEGG ortholog K09980

Genes in model organisms:
Escherichia coli K-12 MG1655: yjfI
Pseudomonas aeruginosa PAO1: PA3732

Cross-references:
COG: COG3789
